Zeaxanthin <=> Caloxanthin
KEGG reaction R07841

Equation
Zeaxanthin <=> Caloxanthin

Compounds
  Zeaxanthin (C06098, C40H56O2)
  Caloxanthin (C16282, C40H56O3)

Substrate-product pairs
  Zeaxanthin / Caloxanthin (RC01993)

Pathways
  Carotenoid biosynthesis (map00906)

Comment
  CrtG
